Kirrel3 (MGI:MGI:1914953)
Organism: Mus musculus
Type: Gene Ontology causal activity model

Annotated activities:
- Kirrel3 acts causally upstream of or within glomerulus morphogenesis [mutant phenotype: PMID 23637329]
- Kirrel3 acts causally upstream of or within principal sensory nucleus of trigeminal nerve development (results in development of pontine nucleus) [mutant phenotype: PMID 21241806]
- Kirrel3 acts causally upstream of or within neuron migration (occurs in brain venous system) [mutant phenotype: PMID 21241806]
- Kirrel3 acts causally upstream of or within neuron projection morphogenesis [mutant phenotype: PMID 23637329]
- Kirrel3 acts causally upstream of or within inter-male aggressive behavior [mutant phenotype: PMID 23637329]
- Kirrel3 has protein binding; input Nphp1 [physical interaction: PMID 20233749]
- Kirrel3 has protein binding; input Nphs1 [physical interaction: PMID 18752272]
- Kirrel3 has protein binding; input Cask [physical interaction: PMID 16874800]
Other statements:
- Kirrel3 (located in axon (part of olfactory receptor cell; part of main olfactory bulb glomerular layer)) [direct assay: PMID 16874800]
- Kirrel3 (located in dendritic shaft (part of pyramidal neuron; part of hippocampus CA1)) [direct assay: PMID 16874800]
- Kirrel3 (located in plasma membrane) [direct assay: PMID 12665856]